# SAR-20347
Type: synthetic organic

Targets:
- Janus kinase 1 [JAK1] (inhibitor, inhibition, selective; pIC50 7.2; human; PMID 25156366)
- Janus kinase 1 [JAK1] (inhibitor, inhibition, selective; pIC50 7.6; human; PMID 25156366)
- Janus kinase 2 [JAK2] (inhibitor, inhibition; pIC50 6.1; human; PMID 25156366)
- Janus kinase 3 [JAK3] (inhibitor, inhibition; pIC50 5.8; human; PMID 25156366)
- tyrosine kinase 2 [TYK2] (inhibitor, inhibition, selective; pIC50 7.9; human; PMID 25156366)
- tyrosine kinase 2 [TYK2] (inhibitor, inhibition, selective; pIC50 9.2; human; PMID 25156366)